Predicted human protein complexes, hu.MAP 2.0, confidence level 5 of 5 (1 is the highest)

Complex 02464: ADGRA3, RASA1, DDI2, STAM, HGS
Complex 02465: BCORL1, PCGF3, KDM2B, PCGF1, ACTL8, MORC4, YAF2, RYBP, BCOR
Complex 02469: LRRC41, ZC3H15, ZMAT2, DRG1
Complex 02471: RNASET2, HNRNPK, FNBP1L, CASP2, BBOX1, SNX33, AZI2, GBA1, TANK
Complex 02473: CCDC74B, REX1BD, PSMD10, PSMD11, PSMD14, DNAJA4, PSMD13, PSMD12, PSMC4, PSMD7, PSMC5, PSMD4, PSMD2, PSMC2, PSMD8, PSMD9, PAAF1, PSMC3, ADRM1, PSMC1, PSMD6, PSMD3, UCHL5, PSMC6, PSMD1, PSMD5
Complex 02482: STXBP5L, STXBP2, STX19
Complex 02484: COX18, VNN2
Complex 02487: NUDT13, HKDC1, AASS, HK1, HK3, HK2
Complex 02488: NEDD9, RHEB
Complex 02489: ZBTB42, FBXL17, ZBTB18, ZNF131, ZBTB3, PRMT9, VRK1
Complex 02491: TAFAZZIN, POGLUT2, CNTNAP3, GALNT18, LYZL2, FUT11, CA11
Complex 02494: PCDHGB3, PCDHGB5, PCDHGB4, OPA3
Complex 02498: TCP11L1, TUBB2B, TUBB2A, TUBA4A, CAPS, ARL2, EML2, TBCD
Complex 02499: RNF115, DNAJB2, DNAJB8, RLIM
Complex 02502: CIAPIN1, NRCAM, NDOR1
Complex 02503: TP53BP2, RASSF8, PARD6B, PARD6G, PARD6A, PRKCI, PARD3, BRWD3, LLGL2, PRKCZ, FRMD6, LLGL1, WWC1, RHOJ, RGL1, UTY
Complex 02504: TRIM24, ZYG11A, ZNF483
Complex 02507: TMEM186, ABHD16A, SCNN1D, TMTC3, HTR3C, GJA1, WLS
Complex 02509: SUCLG2, SSBP1, XDH, PNP
Complex 02513: DNAJA2, DNAJA1, OSBPL9, ENDOG
Complex 02518: SNRNP35, DENND4B, SNRNP48, PDCD7, ZMAT5, RNPC3, ZRSR2
Complex 02522: SPATA6L, CFAP36, KIF4A, ARL2
Complex 02526: ARHGAP35, SERPINB2, ANLN, PLAT
Complex 02527: CHCHD10, ZNF579, KLF13, BAG1, BNC2, LBR, CHCHD2P9
Complex 02529: NECAP1, NECAP2, FSCN1, PSAT1, CRIP2, RBKS
Complex 02530: CCDC146, TRIM49, CREBBP, MCIDAS, SCAPER, PKMYT1, CCNA1, MTMR1, CCNB1, TICRR, CKS1B, CCNB2, CCNA2, CDK1, RBL2, ORC1, RBL1, PHF8, CDT1, GMNN, SKP2, CKS2
Complex 02533: INPP5A, KCTD9, RCCD1, NRP1
Complex 02534: PIK3CD, PIK3CB, PIK3R2, PIK3R3, PIK3R1, PIK3CA, NISCH, NYAP2, IRS2
Complex 02537: MPHOSPH10, IMP4, IMP3
Complex 02539: ZBTB46, ZBTB10
Complex 02540: METTL2B, METTL2A, ID4
Complex 02541: SLC35E1, SLC35F6, ATP2A2, SLC1A5, PTDSS1, TMEM33, COX15, ESYT2, DHCR7, ABCB7, ABCD3, STT3A
Complex 02544: ZNF214, USP34
Complex 02548: FAM90A1, PWWP2B, FARP1, BRD2, BRD3
Complex 02556: DUSP14, PKP3
Complex 02559: UTP14C, UTP14A, PNO1, NOB1
Complex 02560: ANKRD29, TFCP2L1, PABIR2, PRMT6, TFCP2, UBP1
Complex 02563: SECISBP2L, PSG3, PSG9
Complex 02568: ZNF610, TRIM37, ZNF816, ZNF813
Complex 02572: PABPN1, SRSF12, SRSF10, YTHDC1, PPHLN1, SRSF7, SRSF8, SRRM2, SRSF6, TRA2A, SRSF1, SRSF4, SRSF5, USP9Y, SRSF9, TTC14, SRRM1, TRA2B, MKRN1, SRSF3, CLK3, PPIG, CLK2, SLTM, CLK1, PABPC4L